Pathway figure: IFNA/B and IL-4 centred pathway analysis
Paper: Human immune responses to Plasmodium falciparum infection: molecular evidence for a suboptimal THαβ and TH17 bias over ideal and effective traditional TH1 immune response. Wan-Chung Hu. Malar J. 2013;12:392-392. PMC3928643, Figure 3
Text mining of the figure suggests these Homo sapiens genes: GIP, IFNG, IL4, IL2RG, CD40, CCL3

Caption: IFNα/β and IL-4 centred pathway analysis. A IFN-αβ centred pathway analysis. Network analysis was performed by using IFN-α and IFN-β as the central nodes. This study used software to select IFN-α or IFN-β related genes from the gene list. 24 IFN-α or IFN-β related genes were selected. Red entities mean proteins. Green entities mean small molecules including phospholipids and drugs. Hexon means groups of family proteins. A---B means A binds to B to form a complex. A- → B means A binds B’s promoter region to up-regulate B. A-- + - > B means A induces B release. A---|B means A causes B’s degradation or inhibition. Little square in the middle of the line means there is a third molecule which regulates the conversion from A to B. B IL-4 centred pathway analysis. Network analysis was performed by using IL-4 as the central nodes. This study used software to select IL-4 related genes from the gene list. Only four IL-4 related genes were selected.
